# ETV2
Type: protein
Organism: Homo sapiens
Identifier: O00321
Protein name: ETS translocation variant 2

Targets:
- ETV2 up-regulates Differentiation (phenotype) (indirect). PMID 24583263
- ETV2 increases the expression of FLI1 by transcriptional regulation (indirect). PMID 24727028
- ETV2 increases the expression of SPI1 by transcriptional regulation (indirect). PMID 24583263